Automatic matches of the figure's words to Homo sapiens gene names (unchecked): RHOA, LATS2, MDM2

Caption: Illustration of Hippo-p53 pathway in megakaryocytes (MKs). Low RhoA activity leads to increased Hippo pathway activity by increasing the expression and phosphorylation of LATS2 leading to increased interaction with MDM2. The interaction between LATS2 and MDM2 inhibits MDM2-p53 interaction thereby releasing p53, which can now enter the nucleus and act as a transcription factor blocking cell cycle progression. At the same time, increased expression and phosphorylation of LATS2 increases phosphorylation of YAP. YAP is thus sequestered away from the nucleus, thereby blocking its transcriptional activity. In MKs, the cells fail to respond to decreased RhoA activity and do not increase the expression of LATS2 or phosphorylation of YAP.
Paper: Uncoupling of the Hippo and Rho pathways allows megakaryocytes to escape the tetraploid checkpoint. Anita Roy, et al. Haematologica. 2016 Dec;101(12):1469-1478. PMC5479626, F7
Pathway figure: Illustration of Hippo-p53 pathway in megakaryocytes (MKs)
